Organism: Pyrococcus horikoshii (strain ATCC 700860 / DSM 12428 / JCM 9974 / NBRC 100139 / OT-3)

Sub-pathway: AMP from ADP
Step 1 of 1: Adenylate kinase, gene adk (PH1117), UniProt O58844, EC 2.7.4.3
  AMP + ATP = 2 ADP [RHEA:12973]
  Location: Cytoplasm
  Function: Catalyzes the reversible transfer of the terminal phosphate group between ATP and AMP. Plays an important role in cellular energy homeostasis and in adenine nucleotide metabolism.
  Evidence for the pathway: by sequence model

Pathway: AMP biosynthesis via salvage pathway (purine metabolism) in Pyrococcus horikoshii (strain ATCC 700860 / DSM 12428 / JCM 9974 / NBRC 100139 / OT-3).
